Defective gamma-carboxylation of F9

Organism: Homo sapiens
Source: Reactome R-HSA-9673240

Part of: Defective factor IX causes hemophilia B

Naturally occurring hemophilia B (HB)-associated point mutations in the FIX propeptide sequence reduce affinity to gamma-glutamyl carboxylase (GGCX) resulting in reduced γ-carboxylation and aberrant propeptide processing (Bentley AK et al. 1986; Rabiet MJ et al. 1987; Diuguid DL et al. 1986; Ware J et al. 1989; de la Salle C et al. 1993). Unprocessed FIX variants such as F9 N43Q/L or F9 N46S, circulate with the attached propeptide and show delayed FIX activation (Bentley AK et al. 1986; Diuguid DL et al. 1986; Ware J et al. 1989; de la Salle C et al. 1993).
PMID: 3667614, 3009023, 2738071, 2788012, 3461460, 8295821, 9169594

Steps:

Step 1. GGCX does not gamma-carboxylate 3D-F9(29-461) (pro-factor IX)
Being a vitamin K‐dependent (VKD) glycoprotein, factor IX (FIX) is synthesized first as a precursor protein which then undergoes extensive posttranslational modification including γ-carboxylation. The precursor FIX protein has the following parts, starting with a signal peptide at the amino-terminal end, which directs the protein to the endoplasmic reticulum (ER), and continuing with the 18 residue length propeptide. The propeptide contains the γ‐carboxylase recognition site (γ‐CRS) in the N‐terminal part of the propeptide for connecting substrate to the gamma-glutamyl carboxylase (GGCX), and a peptidase recognition site in the C‐terminal for cleaving by PACE/furin (Higgins‐Gruber SL et al. 2010). GGCX in the ER γ-carboxylates twelve glutamate residues on F9(29-461) (pro-factor IX) converting the specific glutamic acids in the GLA domain to γ‐carboxyglutamic acid residues. MK4 (vitamin K hydroquinone) is oxidized to MK4 epoxide in the process (Berkner KL 2000; Furie B et al. 1999; Stenina O et al. 2001; Morris DP et al. 1995; Ware J et al. 1989). The signal peptide and the propeptide sequence of FIX are removed before the protein is secreted into the circulation,
Naturally occurring hemophilia B (HB)-associated point mutations in the FIX propeptide sequence such as F9 N43Q/L or F9 N46S reduce affinity to GGCX resulting in reduced γ-carboxylation and aberrant propeptide processing (Bentley AK et al. 1986; Rabiet MJ et al. 1987; Diuguid DL et al. 1986; Ware J et al. 1989; de la Salle C et al. 1993). FIX variants are secreted into the circulation with a mutant 18-amino acid propeptide still attached (Bentley AK et al. 1986; Galeffi P & Brownlee GG 1987). However, unprocessed FIX variants showed altered phospholipid binding properties and delayed activation by factor XIa (Liddell MB et al. 1989; Ware J et al. 1989; de la Salle C et al. 1993; Wojcik EG et al. 1997; Bristol JA et al. 1993, 1994). In addition, beta-hydroxylation of aspartic acid 110 (D110) is an independent process which does not require vitamin K and is mediated through a hydroxylation recognition site in the mature Factor IX, not in the propeptide (Rabiet MJ et al. 1987).
The Reactome event describes defective γ-carboxylation of FIX variants due to HB-associated genetic defects in the propeptide sequence of the F9 gene.
Failed reaction: it does not take place, and no products form. Normal inputs: 3OHD110-F9(29-461) variant + 12 CO2 + 12 O2 + 12 MK4
Takes place in: endoplasmic reticulum lumen
Defective catalyst: GGCX [endoplasmic reticulum membrane], lacking its normal gamma-glutamyl carboxylase activity (EC 4.1.1.90)
Where:
  3OHD110-F9(29-461) variant = any of 3OHD110-F9(29-461) N43L, 3OHD110-F9(29-461) N43Q, 3OHD110-F9(29-461) N43W, 3OHD110-F9(29-461) N46S
  3OHD110-F9(29-461) N43L: with (2S,3R)-3-hydroxyaspartic acid at 110
  3OHD110-F9(29-461) N43Q: with (2S,3R)-3-hydroxyaspartic acid at 110
  3OHD110-F9(29-461) N43W: with (2S,3R)-3-hydroxyaspartic acid at 110
  3OHD110-F9(29-461) N46S: with (2S,3R)-3-hydroxyaspartic acid at 110
  MK4 = menaquinone-4
PMID: 10068650, 8530480, 2738071, 11513608, 2788012, 7947825, 3461460, 8295821, 20716530, 3667614, 10917896, 3009023, 3684602, 8463288, 9169594

Members (2): F9, GGCX